MUTED: innate immunity interactions
Curated in InnateDB. Organism: Homo sapiens.

APP interacts with MUTED (physical association). protein array, PMID 21832049